2-6 Sialyl Lewis a antigen
KEGG glycan G05530
Also called: Disialyl Le(a); (Gal)1 (GlcNAc)1 (LFuc)1 (Neu5Ac)2

Properties
* Mass: 1112
* Composition: (Gal)1 (GlcNAc)1 (LFuc)1 (Neu5Ac)2

Classification
* Glycan epitopes [br08111.html]

Cross-references
* CCSD
* GlyTouCan: G50666DF
* JCGGDB: JCGG-STR011735
